MNXR163597: cucurbitadienol 11-hydroxylase

Reaction: [Reduced NADPH---hemoprotein reductase] (MNXM728239) + O2 (MNXM735438) + 11-Hydroxycucurbitadienol (MNXM814693) = [Oxidized NADPH---hemoprotein reductase] (MNXM729103) + 11-oxocucurbitadienol (MNXM745667) + 2 H2O (WATER)
Not balanced or not checked.
Compounds:
- [Reduced NADPH---hemoprotein reductase] (MNXM728239; keggC:C03024)
- O2 (MNXM735438; chebi:15379), O2, charge 0, SMILES O=O
- 11-Hydroxycucurbitadienol (MNXM814693; keggC:C21842), C30H50O2, charge 0, SMILES CC(C)=CCC[C@@H](C)[C@H]1CC[C@@]2(C)[C@@H]3CC=C4[C@@H](CC[C@H](O)C4(C)C)[C@]3(C)C(O)C[C@]12C
- [Oxidized NADPH---hemoprotein reductase] (MNXM729103; keggC:C03161)
- 11-oxocucurbitadienol (MNXM745667; chebi:138973), C30H48O2, charge 0, SMILES CC(C)=CCC[C@@H](C)[C@H]1CC[C@@]2(C)[C@@H]3CC=C4[C@@H](CC[C@H](O)C4(C)C)[C@]3(C)C(=O)C[C@]12C
- H2O (WATER; mnx:WATER), H2O, charge 0, SMILES [H]O[H]
EC numbers: 1.14.14.71 (cucurbitadienol 11-hydroxylase)

The same reaction in each source database:
- KEGG R12009: 11-Hydroxycucurbitadienol + [Reduced NADPH---hemoprotein reductase] + Oxygen <=> 11-Oxocucurbitadienol + [Oxidized NADPH---hemoprotein reductase] + 2 H2O
